ARF GTPase-activating protein GIT2 (GIT2, UniProt Q14161)

Organism: Homo sapiens

Regulation:
Paxillin activates (+) ARF GTPase-activating protein GIT2
ARF GTPase-activating protein GIT2 activates (+) Rho guanine nucleotide exchange factor 6

Function:
GTPase-activating protein for the ADP ribosylation factor family.